Curated chemical-gene interactions, Comparative Toxicogenomics Database
Organism: Lepomis macrochirus

The compound results in decreased activity of protein:
- ACHE (PMID 12648478)

Compound: Endosulfan (MeSH D004726)
